CYP4F2 (Cytochrome P450 4F2, P78329), Homo sapiens
==================================================

Lipid metabolism enzyme curated in SwissLipids (SLP:000000421). Curated reactions: 28.

1. 22-oxodocosanoate + O2 + reduced [NADPH—hemoprotein reductase] => docosanedioate + 2 H+ + H2O + oxidized [NADPH—hemoprotein reductase] (RHEA:39044)
2. 26-oxohexacosanoate + O2 + reduced [NADPH—hemoprotein reductase] => 2 H+ + H2O + hexacosanedioate + oxidized [NADPH—hemoprotein reductase] (RHEA:39048)
3. 22-hydroxydocosanoate + O2 + reduced [NADPH—hemoprotein reductase] => 22-oxodocosanoate + H+ + 2 H2O + oxidized [NADPH—hemoprotein reductase] (RHEA:39056)
4. 26-hydroxyhexacosanoate + O2 + reduced [NADPH—hemoprotein reductase] => 26-oxohexacosanoate + H+ + 2 H2O + oxidized [NADPH—hemoprotein reductase] (RHEA:39060)
5. O2 + reduced [NADPH—hemoprotein reductase] + tetracosanoate => H+ + H2O + ω-hydroxytetracosanoate + oxidized [NADPH—hemoprotein reductase] (RHEA:39720)
6. 3-hydroxyhexadecanoate + O2 + reduced [NADPH—hemoprotein reductase] => 3,16-dihydroxyhexadecanoate + H+ + H2O + oxidized [NADPH—hemoprotein reductase] (RHEA:39732)
7. 3-hydroxyoctadecanoate + O2 + reduced [NADPH—hemoprotein reductase] => 3,18-dihydroxyoctadecanoate + H+ + H2O + oxidized [NADPH—hemoprotein reductase] (RHEA:39736)
8. docosanoate + O2 + reduced [NADPH—hemoprotein reductase] => 22-hydroxydocosanoate + H+ + H2O + oxidized [NADPH—hemoprotein reductase] (RHEA:40080)
9. hexacosanoate + O2 + reduced [NADPH—hemoprotein reductase] => 26-hydroxyhexacosanoate + H+ + H2O + oxidized [NADPH—hemoprotein reductase] (RHEA:40084)
10. leukotriene B4 + O2 + reduced [NADPH—hemoprotein reductase] => 20-hydroxy-leukotriene B4 + H2O + H+ + oxidized [NADPH—hemoprotein reductase] (RHEA:22177)
11. O2 + (5Z,8Z,11Z,14Z)-eicosatetraenoate + reduced-[NADPH--hemoprotein reductase] => H2O + 20-hydroxy-(5Z,8Z,11Z,14Z)-eicosatetraenoate + H+ + oxidized-[NADPH--hemoprotein reductase] (RHEA:39756)
12. O2 + NADPH + menaquinone-4 + H+ => omega-hydroxymenaquinone-4 + H2O + NADP+ (RHEA:41521)
13. O2 + H+ + phylloquinone + NADPH => omega-hydroxyphylloquinone + H2O + NADP+ (RHEA:41517)
14. (+)-α-tocopherol + O2 + reduced [NADPH—hemoprotein reductase] => 13-hydroxy-α-tocopherol + H+ + H2O + oxidized [NADPH—hemoprotein reductase] (RHEA:45109)
15. gamma-tocopherol + O2 + H+ + NADPH => NADP+ + H2O + 13-hydroxy-gamma-tocopherol (RHEA:45113)
16. (5Z,8Z,11Z)-eicosatrienoate + O2 + reduced-[NADPH--hemoprotein reductase] => 20-hydroxy-(5Z,8Z,11Z)-eicosatrienoate + H+ + H2O + oxidized-[NADPH--hemoprotein reductase] (RHEA:50165)
17. O2 + (5Z,8Z,11Z,14Z,17Z)-eicosapentaenoate + reduced-[NADPH--hemoprotein reductase] => H2O + oxidized-[NADPH--hemoprotein reductase] + 20-hydroxy-(5Z,8Z,11Z,14Z,17Z)-eicosapentaenoate + H+ (RHEA:39792)
18. reduced-[NADPH--hemoprotein reductase] + (4Z,7Z,10Z,13Z,16Z,19Z)-docosahexaenoate + O2 => H+ + oxidized-[NADPH--hemoprotein reductase] + 22-hydroxy-(4Z,7Z,10Z,13Z,16Z,19Z)-docosahexaenoate + H2O (RHEA:40156)
19. Lipoxin A4 + O2 + reduced-[NADPH--hemoprotein reductase] => 20-hydroxy-lipoxin A4 + H2O + H+ + oxidized-[NADPH--hemoprotein reductase] (RHEA:48649)
20. O2 + reduced-[NADPH--hemoprotein reductase] + 12-hydroxyoctadecanoate => 12,18-dihydroxyoctadecanoate + H+ + H2O + oxidized-[NADPH--hemoprotein reductase] (RHEA:49377)
21. O2 + 12-hydroxy-(5Z,8Z,10E,14Z)-eicosatetraenoate + reduced-[NADPH--hemoprotein reductase] => 12,20-dihydroxy-(5Z,8Z,10E,14Z)-eicosatetraenoate + H2O + oxidized-[NADPH--hemoprotein reductase] + H+ (RHEA:48665)
22. reduced-[NADPH--hemoprotein reductase] + 8-hydroxy-(5Z,9E,11Z,14Z)-eicosatetraenoate + O2 => H2O + 8,20-dihydroxy-(5Z,9E,11Z,14Z)-eicosatetraenoate + oxidized-[NADPH--hemoprotein reductase] + H+ (RHEA:48661)
23. 6-trans-leukotriene B4 + O2 + reduced [NADPH—hemoprotein reductase] => 20-hydroxy-6-trans-leukotriene B4 + H+ + H2O + oxidized [NADPH—hemoprotein reductase] (RHEA:48677)
24. (9R,10S)-epoxy-octadecanoate + O2 + reduced [NADPH—hemoprotein reductase] => 18-hydroxy-(9R,10S)-epoxy-octadecanoate + H+ + H2O + oxidized [NADPH—hemoprotein reductase] (RHEA:53557)
25. (9S,10R)-epoxy-octadecanoate + O2 + reduced [NADPH—hemoprotein reductase] => 18-hydroxy-(9S,10R)-epoxy-octadecanoate + H+ + H2O + oxidized [NADPH—hemoprotein reductase] (RHEA:53553)
26. 9,10-epoxy-(12Z)-octadecenoate + O2 + reduced [NADPH—hemoprotein reductase] => 18-hydroxy-9,10-epoxy-(12Z)-octadecenoate + H+ + H2O + oxidized [NADPH—hemoprotein reductase] (RHEA:53565)
27. 12,13-epoxy-(9Z)-octadecenoate + O2 + reduced [NADPH—hemoprotein reductase] => 18-hydroxy-12,13-epoxy-(9Z)-octadecenoate + H+ + H2O + oxidized [NADPH—hemoprotein reductase] (RHEA:53569)
28. 8,9-epoxy-(5Z,11Z,14Z)-eicosatrienoate + O2 + reduced [NADPH—hemoprotein reductase] => 20-hydroxy-8,9-epoxy-(5Z,11Z,14Z)-eicosatrienoate + H+ + H2O + oxidized [NADPH—hemoprotein reductase] (RHEA:53573)